EC 3.2.1.22: alpha-galactosidase (BRENDA) (part 4 of 19)
Reaction: Hydrolysis of terminal, non-reducing alpha-D-galactose residues in alpha-D-galactosides, including galactose oligosaccharides, galactomannans and galactolipids

Substrates and products (continued):
- D-galactose + phenyl alpha-D-galactoside -> ?; Phaseolus vulgaris, Vicia sativa, Ricinus communis, Raphanus sativus, Coffea sp., Plantago ovata, Limosilactobacillus fermentum, Limosilactobacillus fermentum CRL722 [Dey 1972, Carrera-Silva 2006]
- D-glucose + melibiose -> melibiose + D-glucose; Streptococcus pneumoniae [Dey 1972]
- D-glucose + phenyl alpha-D-galactoside -> ?; Vicia sativa, Trigonella foenum-graecum, Coffea sp., Plantago ovata, Bifidobacterium adolescentis [Dey 1972, Holt 2008]
- D-glucose + raffinose -> ?; Streptococcus pneumoniae [Dey 1972]
- D-mannose + phenyl alpha-D-galactoside -> epimelibiose + H2O; Vicia sativa, Coffea sp., Plantago ovata [Dey 1972]
- D-sucrose + H2O -> D-glucose + D-fructose; Lacticaseibacillus casei, Streptococcus thermophilus, Lactobacillus delbrueckii, Lactobacillus acidophilus, Bifidobacterium longum, Bifidobacterium animalis subsp. lactis, Bifidobacterium animalis subsp. lactis LAFTI B94, Bifidobacterium longum LAFTI Bl536, Streptococcus thermophilus St1342 [Donkor 2007]
- D-sucrose + H2O -> D-glucose + D-fructose (16.30% activity relative to p-nitrophenyl alpha-D-galactopyranoside); Penicillium griseoroseum [Falkoski 2006]
- D-sucrose + H2O -> D-glucose + D-fructose (35.71% activity relative to p-nitrophenyl alpha-D-galactopyranoside); Aspergillus terreus [Falkoski 2006]
- di-galactomannopentose + H2O -> ?; Rasamsonia emersonii [Simila 2010]
- digalactosyl diacylglycerol + H2O -> ?; Oryza sativa [Lee 2009]
- digalactosylceramide + H2O -> galactose + galactosylceramide; Homo sapiens [Dean 1979a]
- digalactosyldiacylglycerol + H2O -> ? (galactolipid substrate, located in chloroplast thylakoid membranes, converted by the purified recombinant cutinase (EC 3.1.1.74) expressed in tobacco chloroplasts and showing alpha galactosidase activity, EC 3.2.1.22); Fusarium solani [Dedieu 2013]
- ethanol + phenyl alpha-D-galactoside -> ?; Trigonella foenum-graecum [Dey 1972]
- ethyl alpha-D-galactoside + H2O -> ethanol + D-galactose; Vicia faba, Prunus dulcis [Dey 1972]
- galactan + H2O -> ? (alpha-galactosidase 1); Carica papaya [Soh 2006]
- galactan + H2O -> ? (alpha-galactosidase 2); Carica papaya [Soh 2006]
- galactan + H2O -> ? (alpha-galactosidase 3); Carica papaya [Soh 2006]
- galactinol + H2O -> alpha-D-galactopyranose + myoinositol; Vicia faba, Lens culinaris, Cucurbita pepo [Dey 1972, Dey 1983, Gaudreault 1983]
- galactobisylceramide + H2O -> ?; Homo sapiens [Dean 1979a]
- galactomannan + H2O -> ?; Solanum lycopersicum, Tachigali multijuga [Pressey 1984, Fialho 2008]
- galactomannan + H2O -> ? (with galactose/mannose ratios of 2.4 and of 1.72); Penicillium canescens [Sinitsyna 2008]
- galactomannan with galactose/mannose ratio 1:1.72 + H2O -> ?; Penicillium canescens [Sinitsyna 2008]
- galactomannan with galactose/mannose ratio 1:2.4 + H2O -> ?; Penicillium canescens [Sinitsyna 2008]
- galactomannotriose + H2O -> ?; Rasamsonia emersonii [Simila 2010]
- gentianose + phenyl alpha-D-galactoside -> ?; Coffea sp. [Dey 1972]
- gentibiose-alternansucrase-derived oligosaccharide + ? -> ? (1.28fold increased activity compared to gentibiose); Bifidobacterium adolescentis [Holt 2008]
- gentiobiose + phenyl alpha-D-galactoside -> ?; Coffea sp., Bifidobacterium adolescentis [Dey 1972, Holt 2008]
- globopentaose + H2O -> ?; Homo sapiens [Dean 1979b]
- globotriose + H2O -> ?; Homo sapiens [Dean 1979b]
- globtriglycosylceramide + H2O -> ?; Homo sapiens [Dean 1979a]
- glycerol + melibiose -> floridoside + H2O; Coffea sp. [Dey 1972]
- glycerol + phenyl alpha-D-galactoside -> ?; Trigonella foenum-graecum, Brassica oleracea, Helianthus annuus, Hordeum sp. [Dey 1972]
- guar gum + H2O -> ?; Talaromyces flavus, Talaromyces flavus CCF2686, Aspergillus terreus, Flavobacterium sp., Bispora sp., Rasamsonia emersonii [Simerska 2007, Ferreira 2011, Zhou 2010, Wang 2010, Simila 2010]
- guar gum + H2O -> ? (0.4% relative activity compared to p-nitrophenyl alpha-D-galactoside); Oryza sativa [Li 2007]
- guar gum + H2O -> ? (1.7% relative activity compared to p-nitrophenyl alpha-D-galactoside); Oryza sativa [Li 2007]
- gum arabic arabinogalactan protein + H2O -> ?; Bifidobacterium longum subsp. Longum [Sasaki 2021]
- isopentanol + phenyl alpha-D-galactoside -> ?; Trigonella foenum-graecum [Dey 1972]
- isopropanol + phenyl alpha-D-galactoside -> ?; Trigonella foenum-graecum [Dey 1972]
- lactose + H2O -> beta-D-galactose + D-glucose; Bifidobacterium adolescentis [Holt 2008]
- lactose + H2O -> beta-D-galactose + D-glucose (2.3% activity relative to p-nitrophenyl alpha-D-galactopyranoside); Glycine max [Falkoski 2006]
- lactose + H2O -> beta-D-galactose + D-glucose (enzyme P1: 6.2% of the activity with p-nitrophenyl alpha-D-galactopyranoside. Enzyme P2: 1.3% of the activity with p-nitrophenyl alpha-D-galactopyranoside); Glycine max [Guimaraes 2001]
- lactose + phenyl alpha-D-galactoside -> ?; Coffea sp. [Dey 1972]
- lactulose + H2O -> ?; Bifidobacterium adolescentis [Holt 2008]
- laminarin + H2O -> ?; Acer pseudoplatanus [Keegstra 1970]
- locust bean gum + H2O -> ?; Talaromyces flavus, Talaromyces flavus CCF2686, Streptomyces griseoloalbus, Aspergillus terreus, Flavobacterium sp., Bispora sp., Rasamsonia emersonii [Simerska 2007, Anisha 2007, Ferreira 2011, Zhou 2010, Wang 2010, Simila 2010]
- locust bean gum + H2O -> ? (0.4% relative activity compared to p-nitrophenyl alpha-D-galactoside); Oryza sativa [Li 2007]
- locust bean gum + H2O -> ? (1.4% relative activity compared to p-nitrophenyl alpha-D-galactoside); Oryza sativa [Li 2007]
- m-chlorophenyl alpha-D-galactoside + H2O -> m-chlorophenol + D-galactose; Vicia faba, Prunus dulcis [Dey 1972]
- m-cresyl alpha-D-galactoside + H2O -> m-cresol + D-galactose; Vicia faba, Prunus dulcis [Dey 1972]
- m-nitrophenyl alpha-D-galactoside + H2O -> m-nitrophenol + D-galactose; Vicia faba, Prunus dulcis, Cucurbita pepo [Dey 1972, Gaudreault 1983]
- maltitol + H2O -> ?; Bifidobacterium adolescentis [Holt 2008]
- maltitol-alternansucrase-derived oligosaccharide + ? -> ? (2.66fold increased activity compared to malitol); Bifidobacterium adolescentis [Holt 2008]
- maltose + H2O -> alpha-D-glucose + D-glucose; Bifidobacterium adolescentis [Holt 2008]
- maltose + H2O -> alpha-D-glucose + D-glucose (10.60% activity relative to p-nitrophenyl alpha-D-galactopyranoside); Penicillium griseoroseum [Falkoski 2006]
- maltose + H2O -> alpha-D-glucose + D-glucose (18.12% activity relative to p-nitrophenyl alpha-D-galactopyranoside); Glycine max [Falkoski 2006]
- maltose + H2O -> alpha-D-glucose + D-glucose (6.07% activity relative to p-nitrophenyl alpha-D-galactopyranoside); Aspergillus terreus [Falkoski 2006]
- maltose + H2O -> alpha-D-glucose + D-glucose (enzyme P1: 4% of the activity with p-nitrophenyl alpha-D-galactopyranoside. Enzyme P2: 1.6% of the activity with p-nitrophenyl alpha-D-galactopyranoside); Glycine max [Guimaraes 2001]
- maltose + phenyl alpha-D-galactoside -> ?; Coffea sp. [Dey 1972]
- maltose-alternansucrase-derived oligosaccharide + ? -> ? (3.19fold increased activity compared to maltose); Bifidobacterium adolescentis [Holt 2008]
- mannitol + phenyl alpha-D-galactoside -> ?; Trigonella foenum-graecum [Dey 1972]
- melibiose + H2O -> alpha-D-galactose + alpha-D-glucose; Caldanaerobius polysaccharolyticus, Oryza sativa, Aspergillus terreus, Flavobacterium sp., Bispora sp., Saccharomyces cerevisiae, Rasamsonia emersonii [King 2002, Kim 2002, Ferreira 2011, Zhou 2010, Wang 2010, Fernandez-Leiro 2010b, Simila 2010]
- melibiose + H2O -> alpha-D-galactose + alpha-D-glucose (5% of the activity with 4-nitrophenyl alpha-D-galactopyranoside); Rhizomucor miehei, Rhizomucor miehei CAU432 [Katrolia 2012]
- melibiose + H2O -> alpha-D-galactose + D-glucose; Thermus sp. T2, Thermomyces lanuginosus, Thermomyces lanuginosus IMI 158749, Bifidobacterium breve, Bifidobacterium breve 203, Helianthus annuus, Bifidobacterium adolescentis, Bifidobacterium longum subsp. Longum, Bifidobacterium longum subsp. Longum JCM7052 [Ishiguro 2001, Puchart 2000, Xiao 2000, Kim 2003, Holt 2008, Sasaki 2021]
- melibiose + H2O -> alpha-D-galactose + D-glucose (35.5% of Vmax with p-nitrophenyl alpha-D-galactopyranoside); Spodoptera frugiperda [Grossmann 2001]
- melibiose + H2O -> alpha-D-galactose + D-glucose (enzyme P1: 6.9% of the activity with p-nitrophenyl alpha-D-galactopyranoside. Enzyme P2: 10% of the activity with p-nitrophenyl alpha-D-galactopyranoside); Glycine max [Guimaraes 2001]
- melibiose + H2O -> D-galactose + alpha-D-glucose; Thermotoga neapolitana, Thermotoga maritima, Thermotoga maritima DSM 3109, Thermotoga neapolitana DSM Z5068 [Miller 2001]
- melibiose + H2O -> D-galactose + D-glucose; Vicia faba, Vicia sativa, Prunus dulcis, Coffea sp., Saccharomyces sp., Umbelopsis vinacea, Vicia dumetorum, Cocos nucifera, Citrullus lanatus, Bacteroides ovatus, Trametes cinnabarina, Cucurbita pepo, Saccharum officinarum, Cucumis sativus, Geobacillus stearothermophilus, Saccharomyces pastorianus, Geobacillus stearothermophilus NUB3621, Trichoderma reesei, Trichoderma reesei RUT C-30, Aspergillus niger, Saccharopolyspora erythraea, Limosilactobacillus fermentum, Limosilactobacillus fermentum CRL722, Rhizopus sp., Rhizopus sp. F78, Saccharolobus solfataricus, Saccharolobus solfataricus P2, Aspergillus sp., Geobacillus stearothermophilus NCIM-5146, Streptomyces griseoloalbus, Fusarium sp., Fusarium sp. F75, Yersinia pestis, Bifidobacterium breve, Bifidobacterium breve 203, Tachigali multijuga, Rhizopus sp. ACCC 30795, Oryza sativa, Aspergillus nidulans [Dey 1972, Beutler 1989, Crueger 1984, Courtois 1966, Shibuya 1997, Balasubramaniam 1986, Itoh 1986, Gheradini 1985, Ohtakara 1984, Gaudreault 1983, Chinen 1981, Smart 1980, Pederson 1980, Lazo 1978, Malhotra 1967, Fridjonsson 1999, Zeilinger 1993, Ademark 2001, Post 2005, Carrera-Silva 2006, Cao 2007, Brouns 2006, Waghmare 2007, Gote 2006, Anisha 2007]
- melibiose + H2O -> D-galactose + D-glucose; further papers [Cao 2009a, Cao 2008, Zhao 2008, Fialho 2008, Cao 2009b, Lee 2009, Nakai 2010]
- melibiose + H2O -> D-galactose + D-glucose (1.2% relative activity compared to p-nitrophenyl alpha-D-galactoside); Oryza sativa [Li 2007]
- melibiose + H2O -> D-galactose + D-glucose (15.36% activity relative to p-nitrophenyl alpha-D-galactopyranoside); Aspergillus terreus [Falkoski 2006]
- melibiose + H2O -> D-galactose + D-glucose (16.15% activity relative to p-nitrophenyl alpha-D-galactopyranoside); Penicillium griseoroseum [Falkoski 2006]
- melibiose + H2O -> D-galactose + D-glucose (6.9% relative activity compared to p-nitrophenyl alpha-D-galactoside); Oryza sativa [Li 2007]
- melibiose + H2O -> D-galactose + D-glucose (7.3% of Vmax with p-nitrophenyl alpha-D-galactopyranoside); Tenebrio molitor [Grossmann 2001]
- melibiose + H2O -> D-galactose + D-glucose (7.68% activity relative to p-nitrophenyl alpha-D-galactopyranoside); Glycine max [Falkoski 2006]
- melibiose + H2O -> D-galactose + D-glucose (intracellular enzyme); Debaryomyces hansenii, Debaryomyces hansenii UFV-1 [Viana 2009]
- melibiose + H2O -> D-galactose + D-glucose (negligible hydrolytic activity towards melibiose); Talaromyces flavus, Talaromyces flavus CCF2686 [Simerska 2007]
- melibiose + H2O -> D-glucose + alpha-D-galactose; Aspergillus tamarii, Bacillus sp. (in: Bacteria), Micrococcus sp., Escherichia coli, Corynebacterium murisepticum [Civas 1984b, Akiba 1976, Kawamura 1976, Nadkarni 1992]
- melibiose + H2O -> D-glucose + D-galactose (15.4% activity compared to 4-nitrophenyl alpha-D-glucopyranoside); Diehliomyces microsporus [Yang 2015]
- melibiose + melibiose -> ?; Streptococcus pneumoniae [Dey 1972]
- melibiose + melibiose -> mannotriose + D-glucose; Streptococcus equinus [Dey 1972]
- melibiose + methanol -> methyl alpha-D-galactoside + D-glucose; Coffea sp. [Dey 1972]
- melibiose-alternansucrase-derived oligosaccharide + ? -> ? (1.45fold decreased activity compared to melibiose); Bifidobacterium adolescentis [Holt 2008]
- meso-inositol + phenyl alpha-D-galactoside -> ?; Trigonella foenum-graecum [Dey 1972]
- methyl alpha-D-galactoside + H2O -> methanol + D-galactose; Vicia faba, Prunus dulcis, Citrullus lanatus, Solanum lycopersicum [Dey 1972, Itoh 1986, Pressey 1984]
- N-acetyl-D-galactosamine + melibiose -> 6-O-alpha-D-galactosyl-N-acetyl-D-galactosamine + D-glucose; Tritrichomonas suis [Dey 1972]
- N-acetyl-D-glucosamine + melibiose -> 6-O-alpha-D-galactosyl-N-acetyl-D-glucosamine + H2O; Tritrichomonas suis [Dey 1972]
- n-butanol + phenyl alpha-D-galactoside -> ?; Trigonella foenum-graecum [Dey 1972]
- n-propanol + phenyl alpha-D-galactoside -> ?; Trigonella foenum-graecum, Brassica oleracea, Helianthus annuus, Hordeum sp. [Dey 1972]
- n-propyl alpha-D-galactoside + H2O -> n-propanol + D-galactose; Vicia faba, Prunus dulcis [Dey 1972]
- O-beta-D-mannopyranosyl-(1-4)-O-[alpha-D-galactopyranosyl-(1-6)]-O-beta-D-mannopyranosyl-(1-4)-D-mannopyranosyl-(1-4)-D-mannopyranose + H2O -> ?; Oryza sativa [Kim 2002]
- o-cresyl alpha-D-galactoside + H2O -> o-cresol + D-galactose; Vicia faba, Prunus dulcis [Dey 1972]
- o-nitrophenyl alpha-D-fucopyranoside + H2O -> o-nitrophenol + D-fucose; Homo sapiens [Dean 1979c]
- o-nitrophenyl alpha-D-galactopyranoside + H2O -> o-nitrophenol + alpha-D-galactose; Thermotoga maritima, Thermotoga maritima DSM 3109, Geobacillus stearothermophilus [Miller 2001, Gote 2006]
- o-nitrophenyl alpha-D-galactoside + H2O -> o-nitrophenol + D-galactose; Vicia faba, Prunus dulcis, Aspergillus tamarii, Cucurbita pepo [Dey 1972, Civas 1984a, Civas 1984b, Gaudreault 1983]
- o-nitrophenyl beta-D-galactopyranoside -> o-nitrophenol + beta-D-galactopyranose (4.53% activity relative to p-nitrophenyl alpha-D-galactopyranoside); Glycine max [Falkoski 2006]
- o-nitrophenyl-alpha-N-acetyl-galactosaminide + H2O -> ?; Homo sapiens [Dean 1979b]
- o-nitrophenyl-beta-D-galactopyranose + H2O -> o-nitrophenol + beta-D-galactopyranose; Bacteroides ovatus [Gheradini 1985]
- p-aminophenyl alpha-D-galactoside + H2O -> p-aminophenol + D-galactose; Vicia faba [Dey 1972]
- p-cresyl alpha-D-galactoside + H2O -> p-cresol + D-galactose; Vicia faba, Prunus dulcis [Dey 1972]
- p-nitrophenyl alpha-D-fucoside + H2O -> p-nitrophenol + D-fucose; Vicia faba [Dey 1972]
- p-nitrophenyl alpha-D-galactopyranoside + H2O -> p-nitrophenol + alpha-D-galactose; Phlebia radiata, Thermus sp. T2, Bifidobacterium breve, Bifidobacterium breve 203, Helianthus annuus, Aspergillus flavipes, Tenebrio molitor, Spodoptera frugiperda, Haliotis corrugata, Aspergillus niger, Caldanaerobius polysaccharolyticus, Arachis hypogaea, Thermotoga neapolitana, Thermotoga maritima, Thermotoga maritima DSM 3109, Thermotoga neapolitana DSM Z5068, Glycine max, Oryza sativa, Thermomyces lanuginosus, Thermomyces lanuginosus CBS 395.62/b, Limosilactobacillus fermentum, Limosilactobacillus fermentum CRL722, Geobacillus stearothermophilus, Geobacillus stearothermophilus NCIM 5146, Rhizopus sp., Rhizopus sp. F78, Lacticaseibacillus casei, Streptococcus thermophilus, Lactobacillus delbrueckii, Lactobacillus acidophilus, Bifidobacterium longum, Bifidobacterium animalis subsp. lactis, Bifidobacterium animalis subsp. lactis LAFTI B94, Bifidobacterium longum LAFTI Bl536, Streptococcus thermophilus St1342, Saccharolobus solfataricus, Saccharolobus solfataricus P2, Talaromyces flavus, Talaromyces flavus CCF2686, Geobacillus stearothermophilus NCIM-5146, Absidia sp. (in: Fungi), Absidia sp. (in: Fungi) WL511, Streptomyces griseoloalbus [Prendecka 2003, Ishiguro 2001, Xiao 2000, Kim 2003, Ozsoy 2003, Grossmann 2001, Kusumoto 2000, Ademark 2001, King 2002, Bryant 2001, Miller 2001, Guimaraes 2001, Kim 2002, Rezessy-Szabo 2007a, Carrera-Silva 2006, Gote 2007, Cao 2007, Donkor 2007, Brouns 2006, Simerska 2007, Gote 2006, Li 2006, Anisha 2007]
- p-nitrophenyl alpha-D-galactopyranoside + H2O -> p-nitrophenol + alpha-D-galactose (100% activity); Glycine max, Aspergillus terreus, Penicillium griseoroseum [Falkoski 2006]
- p-nitrophenyl alpha-D-galactopyranoside + H2O -> p-nitrophenol + D-galactose; Solanum lycopersicum, Solanum lycopersicum Mill. [Feurtado 2001]
- p-nitrophenyl alpha-D-galactopyranoside -> p-nitrophenol + alpha-D-galactose; Pleurotus floridanus [Ramalingam 2007]
- p-nitrophenyl alpha-D-galactoside + H2O -> p-nitrophenol + alpha-D-galactose (100% activity); Oryza sativa [Li 2007]
- p-nitrophenyl beta-D-galactopyranoside + H2O -> p-nitrophenol + alpha-D-galactose (enzyme P1: 5.5% of the activity with p-nitrophenyl alpha-D-galactopyranoside. Enzyme P2: no activity); Glycine max [Guimaraes 2001]
- p-nitrophenyl beta-L-arabinoside + H2O -> p-nitrophenol + L-arabinose; Vicia faba, Prunus dulcis [Dey 1972]
- p-nitrophenyl-alpha-D-galactoside + H2O -> p-nitrophenol + alpha-D-galactose; Lupinus angustifolius, Vicia faba, Aspergillus niger, Medicago sativa, Prunus dulcis, Cyamopsis tetragonoloba, Trametes cinnabarina, Vigna unguiculata, Lens culinaris, Solanum lycopersicum, Cucurbita pepo, Glycine max, Saccharum officinarum, Poterioochromonas malhamensis, Stachys affinis, Cucumis sativus, Geobacillus stearothermophilus, Saccharomyces pastorianus, Trichoderma reesei, Trichoderma reesei RUT C-30, Saccharopolyspora erythraea [Plant 1982, Dey 1972, McCleary 1988, Mitsutomi 1985, Alani 1989, Corchete 1987, Ohtakara 1984, Pressey 1984, Gaudreault 1983, Del Campillo 1982, Chinen 1981, Dey 1981b, Ueno 1980, Smart 1980, Pederson 1980, Itoh 1979, Lazo 1978, Adya 1977, Dey 1994, Malhotra 1967, Zeilinger 1993, Post 2005]
- p-nitrophenyl-alpha-D-galactoside + H2O -> p-nitrophenol + alpha-D-galactose (alpha-galactosidase 1); Carica papaya [Soh 2006]
- p-nitrophenyl-alpha-D-galactoside + H2O -> p-nitrophenol + alpha-D-galactose (alpha-galactosidase 2); Carica papaya [Soh 2006]
- p-nitrophenyl-alpha-D-galactoside + H2O -> p-nitrophenol + alpha-D-galactose (alpha-galactosidase 3); Carica papaya [Soh 2006]
- p-nitrophenyl-alpha-galactoside + H2O -> p-nitrophenol + galactose; Homo sapiens [Rietra 1972]
- p-nitrophenyl-beta-D-galactopyranose + H2O -> ?; Bacteroides ovatus [Gheradini 1985]

References:
[Plant 1982] Plant, A.R.; Moore, K.G. alpha-D-Mannosidase and alpha-D-galactosidase from protein bodies of Lupinus angustifolius cotyledons (1982), Phytochemistry, 21, 985-989.
[Rietra 1972] Rietra, P.J.G.M.; Tager, J.M.; Borst, P. Detection and properties of an acid alpha-galactosidase (ceramidetrihexosidase) in normal human urine (1972), Biochim. Biophys. Acta, 279, 436-445.
[Dey 1972] Dey, P.M.; Pridham, J.B. Biochemistry of alpha-galactosidases (1972), Adv. Enzymol. Relat. Areas Mol. Biol., 36, 91-130.
[Beutler 1989] Beutler, H.O. Raffinose (1989), Methods Enzym. Anal. , 3rd Ed. (Bergmeyer, H. U. , ed. ), 6, 90-96.
[Crueger 1984] Crueger, A.; Crueger, W. Carbohydrates (1984), Biotechnology (Kieslich, K. , ed. ) Verlag Chemie, Weinheim, 6A, 421-457.
[Courtois 1966] Courtois, J.E.; Petek, F. alpha-Galactosidase from coffee beans (1966), Methods Enzymol., 8, 565-571.
[McCleary 1988] McCleary, B.V. alpha-D-Galactosidase from lucerne and guar seed (1988), Methods Enzymol., 160, 627-632.
[Mitsutomi 1985] Mitsutomi, M.; Uchida, Y.; Ohtakara, A. Immobilization of thermostable alpha-galactosidase from Pycnoporus cinnabarinus on chitin and some properties of the immobilized enzyme (1985), J. Ferment. Technol., 63, 325-329.
[Alani 1989] Alani, S.R.; Smith, D.M.; Markakis, P. alpha-Galactosidases of Vigna unguiculata (1989), Phytochemistry, 28, 2047-2051.
[Shibuya 1997] Shibuya, H.; Kobayashi, H.; Sato, T.; Kim, W.S.; Yoshida, S.; Kaneko, S.; Kasamo, K.; Kusakabe, I. Purification, characterization and cDNA cloning of a novel alpha-Galactosidase from Mortierella vinacea (1997), Biosci. Biotechnol. Biochem., 61, 592-598.
[Corchete 1987] Corchete, M.P.; Guerra, H. alpha- and beta-Galactosidase activities in protein bodies and cell walls of lentil seed cotyledons (1987), Phytochemistry, 26, 927-932.
[Balasubramaniam 1986] Balasubramaniam, K.; Mathew, C.D. Purification of alpha-galactosidase from coconut (1986), Phytochemistry, 25, 1819-1821.
[Dey 1983] Dey, P.M.; Campillo, E.M.D.; Lezica R.P. Characterization of a glycoprotein alpha-Galactosidase from lentil seeds (Lens culinaris) (1983), J. Biol. Chem., 258, 923-929.
[Itoh 1986] Itoh, T.; Uda, Y.; Nakagawa, H. Purification and characterization of alpha-galactosidase from watermelon (1986), J. Biochem., 99, 243-250.
[Gheradini 1985] Gheradini, F.; Babcock, M.; Salyers, A.A. Purification and characterization of two alpha-galactosidases associated with catabolism of guar gum and other alpha-galactosides by Bacteroides ovatus (1985), J. Bacteriol., 161, 500-506.
[Ohtakara 1984] Ohtakara, A.; Mitsutomi, M.; Uchida, Y. Purification and enzymatic properties of alpha-galactosidase from Pycnoporus cinnabarinus (1984), Agric. Biol. Chem., 48, 1319-1327.
[Civas 1984a] Civas, A.; Eberhard, R.; Le Dizet, P.; Petek, F. Glycosidases induced in Aspergillus tamarii. Secreted alpha-D-galactosidase and beta-D-mannase (1984), Biochem. J., 219, 857-863.
[Civas 1984b] Civas, A.; Eberhard, R.; Le Dizet, P.; Petek, F. Glycosidases induced in Aspergillus tamarii. Mycelial alpha-D-galactosidass (1984), Biochem. J., 219, 849-855.
[Pressey 1984] Pressey, R. Tomato alpha-Galactosidases: conversion of human type B erythrocytes to type O (1984), Phytochemistry, 23, 55-58.
[Gaudreault 1983] Gaudreault, P.R.; Webb, J.A. Partial purification and properties of an alkaline alpha-galactosidase from mature leaves of Cucurbita pepo (1983), Plant Physiol., 71, 662-668.
[Del Campillo 1982] Del Campillo, E.; Shannon, M. An alpha-galactosidase with hemagglutinin properties from soybean seeds (1982), Plant Physiol., 69, 628-631.
[Chinen 1981] Chinen, I.; Nakamura, T.; Fukuda, N. Purification and properties of alpha-galactosidase from immature stalks of Saccharum officinarum (sugar cane) (1981), J. Biochem., 90, 1453-1461.
[Dey 1981b] Dey, P.M.; Kaus, H. alpha-Galactosidase of Proterioochromonas malhamensis (1981), Phytochemistry, 20, 45-48.
[Ueno 1980] Ueno, Y.; Ikami, T.; Yamauchi, R.; Kato, K. Purification and some properties of alpha-galactosidase from tubers of Stachys affinis (1980), Agric. Biol. Chem., 44, 2623-2629.
[Smart 1980] Smart, E.L.; Pharr, D.M. Characterization of alpha-Galactosidas from cucumber leaves (1980), Plant Physiol., 66, 731-734.
[Pederson 1980] Pederson, D.M.; Goodman, R. Isozymes of alpha-Galactosidas from Bacillus stearothermophilus (1980), Can. J. Microbiol., 26, 978-984.
[Dean 1979a] Dean, K.J.; Sweeley, C.C. Studies on human liver alpha-galactosidase. I Purification of alpha-Galactosidas A and its enzymatic properties with glycolipid and oligosaccharide substrates (1979), J. Biol. Chem., 254, 9994-10000.
[Dean 1979b] Dean, K.J.; Sweeley, C.C. Studies on human liver alpha-galactosidase. II Purification and enzymatic properties of alpha-Galactosidas B (alpha-N-acetylgalactosaminidase) (1979), J. Biol. Chem., 254, 10001-10005.
[Dean 1979c] Dean, K.J.; Sweeley, C.C. Studies on human liver alpha-galactosidases. III. Partial characterization of carbohydrate-binding specificities (1979), J. Biol. Chem., 254, 10006-10010.
[Itoh 1979] Itoh, T.; Shimura, S.; Adachi, S. alpha-galactosidase from alfalfa seeds (Medicago, sativa L.) (1979), Agric. Biol. Chem., 43, 1499-1504.
[Lazo 1978] Lazo, P.S.; Ochoa, A.G.; Gascon, S. alpha-Galactosidase (melibiase) from Saccharomyces carlsbergensis: structural and kinetic properties (1978), Arch. Biochem. Biophys., 191, 316-324.
[Adya 1977] Adya, S.; Elbein, A.D. Glycoprotein enzymes secreted by Aspergillus niger: purification and properties of alpha-galactosidase (1977), J. Bacteriol., 129, 850-856.
[Akiba 1976] Akiba, T.; Horikoshi, K. Properties of alpha-galactosidases of alkalophilic bacteria (1976), Agric. Biol. Chem., 40, 1851-1855.
[Kawamura 1976] Kawamura, S.; Kasai, T.; Tanusi, S. Purification ans properties of alpha-galactosidase from Escherichia coli subsp. communior IAM 1272 (1976), Agric. Biol. Chem., 40, 641-648.
[Dey 1994] Dey, P.M.; Wallenfels, K. Isolation and characterization of alpha-Galactosidas from Lens esculanta (1994), Eur. J. Biochem., 50, 107-112.
[Malhotra 1967] Malhotra, O.P.; Dey.P.M. Purification and physical properties of sweet almond alpha Galactosidas (1967), Biochem. J., 103, 508-513.
[Fridjonsson 1999] Fridjonsson, O.; Watzlawick, H.; Gehweiler, A.; Mattes, R. Thermostable alpha-Galactosidas from Bacillus stearothermophilus NUB3621: cloning, sequencing and characterization (1999), FEMS Microbiol. Lett., 176, 147-153.
[Zeilinger 1993] Zeilinger, S.; Kristufek, D.; Arisan-Atac, I.; Hodits, R.; Kubicek, C.P. Conditions of formation, purification, and characterization of an alpha-galactosidase of Trichoderma reesei RUT C-30 (1993), Appl. Biochem. Biotechnol., 59, 1347-1353.
[Nadkarni 1992] Nadkarni, M.A.; Nair, C.K.K.; Pandey, N.V.; Pradhan, D.S. Characterization of alpha-galactosidase from Corynebacterium muresepticum and mechanism of its induction (1992), J. Gen. Appl. Microbiol., 38, 23-34.
[Prendecka 2003] Prendecka, M.; Szyjka, K.; Rogalski, J. Purification and properties of alpha-galactosidase isozymes from Phlebia radiata (2003), Acta Microbiol. Pol., 52, 25-33.
[Ishiguro 2001] Ishiguro, M.; Kaneko, S.; Kuno, A.; Koyama, Y.; Yoshida, S.; Park, G.G.; Sakakibara, Y.; Kusakabe, I.; Kobayashi, H. Purification and characterization of the recombinant Thermus sp. strain T2 alpha-galactosidase expressed in Escherichia coli (2001), Appl. Environ. Microbiol., 67, 1601-1606.
[Puchart 2000] Puchart, V.; Vrsanska, M.; Bhat, M.K.; Biely, P. Purification and characterization of alpha-galactosidase from a thermophilic fungus Thermomyces lanuginosus (2000), Biochim. Biophys. Acta, 1524, 27-37.
[Xiao 2000] Xiao, M.; Tanaka, K.; Quian, X.M.; Yamamoto, K.; Kumagai, H. High-yield production and characterization of alpha-galactosidase from Bifidobacterium breve grown on raffinose (2000), Biotechnol. Lett., 22, 747-751.
[Kim 2003] Kim, W.D.; Kaneko, S.; Park, G.G.; Tanaka, H.; Kusakabe, I.; Kobayashi, H. Purification and characterization of alpha-galactosidase from sunflower seeds (2003), Biotechnol. Lett., 25, 353-358.
[Ozsoy 2003] Ozsoy, N.; Berkkan, H. Production and characterization of alpha-galactosidase from Aspergillus flavipes (2003), Cell Biochem. Funct., 21, 387-389.
[Grossmann 2001] Grossmann, G.A.; Terra, W.R. alpha-Galactosidases from the larval midgut of Tenebrio molitor (coleoptera) and Spodoptera frugiperda (lepidoptera) (2001), Comp. Biochem. Physiol. B, 128, 109-122.
[Kusumoto 2000] Kusumoto, K.; Shirahata, S.; Kamei, Y. Purification and characterization of alpha-D-galactosidase produced by ADG cell line established from abalon digestive gland (2000), Cytotechnology, 33, 47-52.
[Ademark 2001] Ademark, P.; Larsson, M.; Tjerneld, F.; Stalbrand, H. Multiple alpha-galactosidases from Aspergillus niger: purification, characterization and substrate specificities (2001), Enzyme Microb. Technol., 29, 441-448.
[King 2002] King, M.R.; White, B.A.; Blaschek, H.P.; Chassy, B.M.; Mackie, R.I.; Cann, I.K.O. Purification and characterization of a thermostable alpha-galactosidase from Thermoanaerobacterium polysaccharolyticum (2002), J. Agric. Food Chem., 50, 5676-5682.
[Feurtado 2001] Feurtado, J.A.; Banik, M.; Bewley, J.D. the cloning and characterization of alpha-galactosidase present during and following germination of tomato (Lycopersicon esculentum Mill.) seed (2001), J. Exp. Bot., 52, 1239-1249.
[Bryant 2001] Bryant, R.J.; Rao, D.R. Purification and characterization of alpha-galactosidase from peanuts (2001), J. Food Biochem., 25, 139-156.
[Miller 2001] Miller, E.S.; Parker, K.N.; Liebl, W.; Lam, D.; Callem, W.; Snead, M.A.; mathur, E.J.; Short, J.M.; Kelly, R.M. alpha-D-Galactosidases from Thermotoga species (2001), Methods Enzymol., 330, 246-260.
[Guimaraes 2001] Guimaraes, V.M.; Tavares de Rezende, S.; Moreira, M.A.; Goncalves de Barros, E.; Felix, C.R. Characterization of alpha-galactosidases from germinating soybean seed and their use for hydrolysis of oligosaccharides (2001), Phytochemistry, 58, 67-73.
[Kim 2002] Kim, W.D.; Kobayashi, O.; Kaneko, S.; Sakakibara, Y.; Park, G.G.; Kusakabe, I.; Tanaka, H.; Kobayashi, H. alpha-Galactosidase from cultured rice (Oryza sativa L. var. Nipponbare) cells (2002), Phytochemistry, 61, 621-630.
[Post 2005] Post, D.A.; Luebke, V.E. Purification, cloning, and properties of alpha-galactosidase from Saccharopolyspora erythraea and its use as a reporter system (2005), Appl. Microbiol. Biotechnol., 67, 91-96.
[Soh 2006] Soh, C.P.; Ali, Z.M.; Lazan, H. Characterisation of an alpha-galactosidase with potential relevance to ripening related texture changes (2006), Phytochemistry, 67, 242-254.
[Rezessy-Szabo 2007a] Rezessy-Szabo, J.M.; Nguyen, Q.D.; Hoschke, A.; Braet, C.; Hajos, G.; Claeyssens, M. A novel thermostable alpha -galactosidase from the thermophilic fungus Thermomyces lanuginosus CBS 395.62/b: Purification and characterization (2007), Biochim. Biophys. Acta, 1770, 55-62.
[Li 2007] Li, S.; Kim, W.D.; Kaneko, S.; Prema, P.A.; Nakajima, M.; Kobayashi, H. Expression of rice (Oryza sativa L. var. Nipponbare) alpha-galactosidase genes in Escherichia coli and characterization (2007), Biosci. Biotechnol. Biochem., 71, 520-526.
[Carrera-Silva 2006] Carrera-Silva, E.A.; Silvestroni, A.; LeBlanc, J.G.; Piard, J.C.; Savoy de Giori, G.; Sesma, F. A thermostable alpha-galactosidase from Lactobacillus fermentum CRL722: genetic characterization and main properties (2006), Curr. Microbiol., 53, 374-378.
[Gote 2007] Gote, M.M.; Khan, M.I.; Khire, J.M. Active site directed chemical modification of alpha-galactosidase from Bacillus stearothermophilus (NCIM 5146): Involvement of lysine, tryptophan and carboxylate residues in catalytic site (2007), Enzyme Microb. Technol., 40, 1312-1320.
[Cao 2007] Cao, Y.; Yang, P.; Shi, P.; Wang, Y.; Luo, H.; Meng, K.; Zhang, Z.; Wu, N.; Yao, B.; Fan, Y. Purification and characterization of a novel protease-resistant alpha-galactosidase from Rhizopus sp. F78 ACCC 30795 (2007), Enzyme Microb. Technol., 41, 835-841.
[Donkor 2007] Donkor, O.N.; Henriksson, A.; Vasiljevic, T.; Shah, N.P. ?-Galactosidase and proteolytic activities of selected probiotic and dairy cultures in fermented soymilk (2007), Food Chem., 104, 10-20.
[Ramalingam 2007] Ramalingam, S.T.; Saraswathy, N.; Sadasivam, S.; Subha, K.; Poorani, N. Purification and properties of alpha-galactosidase from white-rot fungus Pleurotus florida (2007), Indian J. Biochem. Biophys., 44, 76-81.
[Falkoski 2006] Falkoski, D.L.; Guimaraes, V.M.; Callegari, C.M.; Reis, A.P.; de Barros, E.G.; de Rezende, S.T. Processing of soybean products by semipurified plant and microbial alpha-galactosidases (2006), J. Agric. Food Chem., 54, 10184-10190.
[Brouns 2006] Brouns, S.J.; Smits, N.; Wu, H.; Snijders, A.P; Wright, P.C.; de Vos, W.M.; van der Oost, J. Identification of a novel alpha-galactosidase from the hyperthermophilic archaeon Sulfolobus solfataricus. (2006), J. Bacteriol., 188, 2392-2399.
[Simerska 2007] Simerska, P.; Monti, D.; Cechova, I.; Pelantova, H.; Mackova, M.; Bezouska, K.; Riva, S.; Kren, V. Induction and characterization of an unusual alpha-D-galactosidase from Talaromyces flavus (2007), J. Biotechnol., 128, 61-71.
[Waghmare 2007] Waghmare, S.R.; Ghosh, J.S.; Govindwar, S.P. alpha-Galactosidase activity from Aspergillus species on melibiose (2007), J. Microb. World, 9, 218-222.
[Holt 2008] Holt, S.M.; Teresi, J.M.; Cote, G.L. Influence of alternansucrase-derived oligosaccharides and other carbohydrates on alpha-galactosidase and alpha-glucosidase activity in Bifidobacterium adolescentis (2008), Lett. Appl. Microbiol., 46, 73-79.
[Gote 2006] Gote, M.M.; Khan, M.I.; Gokhale, D.V.; Bastawde, K.B.; Khire, J.M. Purification, characterization and substrate specificity of thermostable alpha-galactosidase from Bacillus stearothermophilus (NCIM-5146) (2006), Process Biochem., 41, 1311-1317.
[Li 2006] Li, H.; Liang, W.Q.; Wang, Z.Y.; Luo, N.; Wu, X.Y.; Hu, J.M.; Lu, J.Q.; Zhang, X.Y.; Wu, P.C.; Liu, Y.H. Enhanced Production and Partial Characterization of Thermostable ?-galactosidase by Thermotolerant Absidia sp.WL511 in Solid-state Fermentation using Response Surface Methodology (2006), World J. Microbiol. Biotechnol., 22, 1-7.
[Anisha 2007] Anisha, G.S.; Prema, P. Production of ?-galactosidase by a novel actinomycete Streptomyces griseoloalbus and its application in soymilk hydrolysis (2007), World J. Microbiol. Biotechnol., 23, 859-864.
[Cao 2009a] Cao, Y.; Wang, Y.; Meng, K.; Bai, Y.; Shi, P.; Luo, H.; Yang, P.; Zhou, Z.; Zhang, Z.; Yao, B. A novel protease-resistant alpha-galactosidase with high hydrolytic activity from Gibberella sp. F75: gene cloning, expression, and enzymatic characterization (2009), Appl. Microbiol. Biotechnol., 83, 875-884.
[Sinitsyna 2008] Sinitsyna, O.A.; Fedorova, E.A.; Vakar, I.M.; Kondratieva, E.G.; Rozhkova, A.M.; Sokolova, L.M.; Bubnova, T.M.; Okunev, O.N.; Chulkin, A.M.; Vinetsky, Y.P.; Sinitsyn, A.P. Isolation and characterization of extracellular alpha-galactosidases from Penicillium canescens (2008), Biochemistry (Moscow), 73, 97-106.
[Cao 2008] Cao, Y.; Huang, H.; Meng, K.; Yang, P.; Shi, P.; Wang, Y.; Luo, H.; Zhang, Z.; Wu, N.; Yao, B. Cloning and functional expression of an alpha-galactosidase from Yersinia pestis biovar Microtus str. 91001 (2008), Biosci. Biotechnol. Biochem., 72, 2203-2205.
[Zhao 2008] Zhao, H.; Lu, L.; Xiao, M.; Wang, Q.; Lu, Y.; Liu, C.; Wang, P.; Kumagai, H.; Yamamoto, K. Cloning and characterization of a novel alpha-galactosidase from Bifidobacterium breve 203 capable of synthesizing Gal-alpha-1,4 linkage (2008), FEMS Microbiol. Lett., 285, 278-283.
[Viana 2009] Viana, P.A.; de Rezende, S.T.; Passos, F.M.; Oliveira, J.S.; Teixeira, K.N.; Santos, A.M.; Bemquerer, M.P.; Rosa, J.C.; Santoro, M.M.; Guimaraes, V.M. Debaryomyces hansenii UFV-1 intracellular alpha-galactosidase characterization and comparative studies with the extracellular enzyme (2009), J. Agric. Food Chem., 57, 2515-2522.
[Fialho 2008] Fialho, L.d.S.; Guimaraes, V.M.; Callegari, C.M.; Reis, A.P.; Barbosa, D.S.; Borges, E.E.; Moreira, M.A.; de Rezende, S.T. Characterization and biotechnological application of an acid alpha-galactosidase from Tachigali multijuga Benth. seeds (2008), Phytochemistry, 69, 2579-2585.
[Cao 2009b] Cao, Y.; Wang, Y.; Luo, H.; Shi, P.; Meng, K.; Zhou, Z.; Zhang, Z.; Yao, B. Molecular cloning and expression of a novel protease-resistant GH-36 alpha-galactosidase from Rhizopus sp. F78 ACCC 30795 (2009), J. Microbiol. Biotechnol., 19, 1295-1300.
[Lee 2009] Lee, R.H.; Hsu, J.H.; Huang, H.J.; Lo, S.F.; Chen, S.C. Alkaline alpha-galactosidase degrades thylakoid membranes in the chloroplast during leaf senescence in rice (2009), New Phytol., 184, 596-606.
[Ferreira 2011] Ferreira, J.G.; Reis, A.P.; Guimaraes, V.M.; Falkoski, D.L.; Fialho, L.d.a..S.; de Rezende, S.T. Purification and characterization of Aspergillus terreus alpha-galactosidases and their use for hydrolysis of soymilk oligosaccharides (2011), Appl. Biochem. Biotechnol., 164, 1111-1125.
[Zhou 2010] Zhou, J.; Shi, P.; Huang, H.; Cao, Y.; Meng, K.; Yang, P.; Zhang, R.; Chen, X.; Yao, B. A new beta-galactosidase from symbiotic Flavobacterium sp. TN17 reveals four residues essential for beta-galactosidase activity of gastrointestinal bacteria (2010), Appl. Microbiol. Biotechnol., 88, 1297-1309.
[Wang 2010] Wang, H.; Luo, H.; Li, J.; Bai, Y.; Huang, H.; Shi, P.; Fan, Y.; Yao, B. An alpha-galactosidase from an acidophilic Bispora sp. MEY-1 strain acts synergistically with beta-mannanase (2010), Biores. Technol., 101, 8376-8382.
[Nakai 2010] Nakai, H.; Baumann, M.J.; Petersen, B.O.; Westphal, Y.; Hachem, M.A.; Dilokpimol, A.; Duus, J.?.; Schols, H.A.; Svensson, B. Aspergillus nidulans alpha-galactosidase of glycoside hydrolase family 36 catalyses the formation of alpha-galacto-oligosaccharides by transglycosylation (2010), FEBS J., 277, 3538-3551.
[Fernandez-Leiro 2010b] Fernandez-Leiro, R.; Pereira-Rodriguez, A.; Cerdan, M.E.; Becerra, M.; Sanz-Aparicio, J. Structural analysis of Saccharomyces cerevisiae alpha-galactosidase and its complexes with natural substrates reveals new insights into substrate specificity of GH27 glycosidases (2010), J. Biol. Chem., 285, 28020-28033.
[Simila 2010] Simila, J.; Gernig, A.; Murray, P.; Fernandes, S.; Tuohy, M.G. Cloning and expression of a thermostable alpha-galactosidase from the thermophilic fungus Talaromyces emersonii in the methylotrophic yeast Pichia pastoris (2010), J. Microbiol. Biotechnol., 20, 1653-1663.
[Dedieu 2013] Dedieu, L.; Serveau-Avesque, C.; Canaan, S. Identification of residues involved in substrate specificity and cytotoxicity of two closely related cutinases from Mycobacterium tuberculosis (2013), PLoS ONE, 8, e66913.
[Keegstra 1970] Keegstra, K.; Albersheim, P. The Involvement of glycosidases in the cell wall metabolism of suspension-cultured Acer pseudoplatanus cells (1970), Plant Physiol., 45, 675-678.
[Katrolia 2012] Katrolia, P.; Jia, H.; Yan, Q.; Song, S.; Jiang, Z.; Xu, H. Characterization of a protease-resistant alpha-galactosidase from the thermophilic fungus Rhizomucor miehei and its application in removal of raffinose family oligosaccharides (2012), Biores. Technol., 110, 578-586 .
[Yang 2015] Yang, D.; Tian, G.; Du, F.; Zhao, Y.; Zhao, L.; Wang, H.; Ng, T.B. A fungal alpha-galactosidase from Pseudobalsamia microspora capable of degrading raffinose family oligosaccharides (2015), Appl. Biochem. Biotechnol., 176, 2157-2169 .
[Sasaki 2021] Sasaki, Y.; Uchimura, Y.; Kitahara, K.; Fujita, K. Characterization of a GH36 alph-D-galactosidase associated with assimilation of gum arabic in Bifidobacterium longum subsp. longum JCM7052 (2021), J. Appl. Glycosci., 68, 47-52 .